Organism: Mycobacterium marinum (strain ATCC BAA-535 / M)

Sub-pathway: CTP from UDP
Step 2 of 2: CTP synthase, gene pyrG (MMAR_2504), UniProt B2HR69, EC 6.3.4.2
  UTP + L-glutamine + ATP + H2O = CTP + L-glutamate + ADP + phosphate + 2 H(+) [RHEA:26426]
  L-glutamine + H2O = L-glutamate + NH4(+) [RHEA:15889]
  UTP + NH4(+) + ATP = CTP + ADP + phosphate + 2 H(+) [RHEA:16597]
  Regulation: Allosterically activated by GTP, when glutamine is the substrate; GTP has no effect on the reaction when ammonia is the substrate. The allosteric effector GTP functions by stabilizing the protein conformation that binds the tetrahedral intermediate(s) formed during glutamine hydrolysis. Inhibited by the product CTP, via allosteric rather than competitive inhibition.
  Function: Catalyzes the ATP-dependent amination of UTP to CTP with either L-glutamine or ammonia as the source of nitrogen. Regulates intracellular CTP levels through interactions with the four ribonucleotide triphosphates.
  Evidence for the pathway: by sequence model

Pathway: CTP biosynthesis via de novo pathway (pyrimidine metabolism) in Mycobacterium marinum (strain ATCC BAA-535 / M).
